Ribose-5-phosphate isomerase (gene RPIA, UniProt Q3T186, BMDBP00355)

Organism: Bos taurus
Type: enzyme
EC: 5.3.1.6
General function: Carbohydrate transport and metabolism

Associated metabolites
D-Ribulose 5-phosphate; D-Ribose 5-phosphate

Pathways
Carbohydrate degradation; D-ribose 5-phosphate from D-ribulose 5-phosphate (non-oxidative stage): step 1/1; Pentose Phosphate Pathway (SMP0087246); Warburg Effect (SMP0087270)